Text mining of the figure suggests these Homo sapiens genes: PDK1, MTOR, CCND2

Caption: Schematic representation of proposed MFG-E8 signaling in radial glial cells (RGL) via αvβ3/PI3K/Akt/mTOR pathway. (A) MFG-E8 binds to αvβ3-integrin on the basal process of RGL, leading to activation of PI3K. PI3K phosphorylates PIP2 and produces PIP3. PIP3 then activates PDK1 which subsequently activates Akt by phosphorylation. Phosphorylation of Akt activates mTOR. mTOR activates several transcription factors leading to the downstream activation of several target genes, including CCDN2, which produces cyclin D2 mRNA. Cyclin D2 mRNA is transported to the basal process by a carrier protein that recognizes its cis-transport element that resides in the 3′ UTR region. The mRNA is then translated in the basal process by ribosomes into cyclin D2 protein. Asymmetric division of RGL leads to the production of two daughter cells. (B) Intermediate progenitor, with no cyclin D2, which subsequently undergoes differentiation into a neuron, and (C) apical progenitor, which has inherited the cyclin D2. This apical progenitor has the capacity for self-renewal through further asymmetric divisions. On the other hand, depending on additional signals received, this RGL may go into quiescence. MFG-E8, milk fact globule-epidermal growth factor-factor VIII; RGL, radial glial cells; PIP2, phosphatidylinositol 3,4-bisphosphate; PIP3, phosphatidylinositol 3,4,5-trisphosphate; PDK1, 3-phosphoinositide-dependent kinase 1; mTOR, mammalian target of rapamycin.
Paper: Neurogenesis in Neurodegenerative Diseases: Role of MFG-E8. Cletus Cheyuo, et al. Front Neurosci. 2019;13:569. PMC6558065, FIGURE 1
Pathway figure: Proposed MFG-E8 signaling in radial glial cells (RGL) via AvB3/PI3K/Akt/mTOR pathway
